SAPCD2 (Homo sapiens): relations recorded in Comparative Toxicogenomics Database
Gene-to-gene relations here were derived automatically, often by joining two papers through a shared chemical. They need not mean that one gene acts on the other.

SAPCD2 has its expression controlled by IFNA1 [PMID 20370541]; IFNA13 [PMID 20370541]; NOG [PMID 27188386]; TGFB1 [PMID 30165855].
SAPCD2 has its state changed by AQP7 [PMID 11972053, 32406909]; AQP9 [PMID 11972053, 19341753, 32406909]; AS3MT [PMID 28537708, 32406909]; CTSL [PMID 23968587, 32406909]; GSTO1 [PMID 16930657, 32406909]; PNP [PMID 12928150, 19248796, 32406909]; SLCO1B1 [PMID 16479312, 32406909].
SAPCD2 is affected by 17beta-estradiol [PMID 30165855]; 5-aza-2'-deoxycytidine [PMID 23300844]; Arsenic Trioxide [PMID 26705709]; Copper [PMID 20971185]; N(alpha)-methyl-L-tryptophan [PMID 31054353]; acrylamide [PMID 32763439]; aflatoxin B1 [PMID 21641981]; all-trans-retinoic acid [PMID 23724009]; aristolochic acid A [PMID 33212167]; arsenite(3-) [PMID 32406909]; azathioprine [PMID 22623647]; benzo[a]pyrene [PMID 20064835, 20106945, 21632981, 26238291]; benzo[a]pyrene diol epoxide I [PMID 26238291]; bis(2-chloroethyl) sulfide [PMID 25102026]; cadmium dichloride [PMID 26472689]; cisplatin [PMID 23300844, 27594783]; copper(II) sulfate [PMID 19549813]; cyclosporin A [PMID 20106945, 21632981, 25562108]; diallyl trisulfide [PMID 34995734]; dioxygen [PMID 26516004]; dorsomorphin [PMID 27188386]; hydrogen peroxide [PMID 23410634]; menadione [PMID 23410634]; methyl methanesulfonate [PMID 23649840]; palbociclib [PMID 22869556].
SAPCD2 is affected by quercetin [PMID 21632981]; sodium arsenite [PMID 28595984, 34032870]; sulforaphane [PMID 31838189]; sunitinib [PMID 31533062]; tert-butyl hydroperoxide [PMID 23410634]; thapsigargin [PMID 22378314]; thimerosal [PMID 27188386]; triclosan [PMID 30510588]; tunicamycin [PMID 22378314, 29453283]; valproic acid [PMID 23179753, 25979313]; zidovudine [PMID 20370541]; zoledronic acid [PMID 24714768].
SAPCD2 is in a complex with G3BP1.